Text mining of the figure suggests these Homo sapiens genes: GLI1, LGR5, HES1, SHH, ASCL1

Caption: Anatomy of the tongue and taste cell renewal. (A) Taste buds (yellow) are embedded in taste papillae in the tongue epithelium. The number of taste buds in fungiform papillae, which are located in the anterior two-thirds of the tongue, is species-dependent; rodent fungiform papillae each contain a single taste bud while multiple taste buds can be found in a human fungiform papilla. Hundreds of taste buds line the trenches (epithelial invaginations) of foliate and circumvallate papillae in the posterior tongue. In human circumvallate papillae, taste buds are mostly found in the inner wall of the trench. Foliate papillae lie laterally while circumvallate papillae are organized in a central V-shaped formation. Rodents possess only a single circumvallate papilla. (B) Taste buds are made of 50–100 cells that are continually replaced throughout life. Progenitor cells (dark blue) reside along the basement membrane outside taste buds and actively divide to self-renew and produce taste cells and non-taste keratinocytes (light gray) that surround taste buds. Following mitosis, taste-fated lingual progenitors enter taste buds and specify into post-mitotic SHH+ taste precursor cells (magenta). Precursor cells then differentiate into most prevalent Type I glial-like cells (tangerine), Type II sweet/bitter/umami receptor cells (green), and least common Type III sour receptor cells (yellow). (C) Fate decision is regulated by the Wnt pathway, Hedgehog, and Notch signaling. The Wnt/β-catenin pathway controls all steps of taste and non-taste cell renewal, while SHH instructs progenitors to differentiate into taste cells. Notch signaling represses Type II cell fate via HES1 and transcriptionally represses ASCL1 to control Type III taste cell differentiation. Illustrations are modified from Servier Medical Art licensed under a Creative Commons Attribution 3.0 Unported License (https://smart.servier.com/).
Paper: A Mechanistic Overview of Taste Bud Maintenance and Impairment in Cancer Therapies. Dany Gaillard, et al. Chem Senses. 2021;46:bjab011. PMC8253380, F1
Pathway figure: Mechanistic Overview of Taste Bud Maintenance and Impairment in Cancer Therapies
